Scheme representing physiological and maladaptive regulation of amyloid b precursor protein (APP) signaling and processing
Amyloid β precursor protein as a molecular target for amyloid β–induced neuronal degeneration in Alzheimer’s disease. Elena Anahi Bignante, et al. Neurobiol Aging. ;34(11):2525-2537. PMC3762679, F3

Scheme representing physiological and maladaptive regulation of amyloid b precursor protein (APP) signaling and processing. In physiological conditions, the formation of cis and trans homo- and heterodimers of APP is modulated by interactions with transmembrane proteins (e.g., integrins, APLP1), extracellular secreted proteins (e.g., sAPP), or matrix components (e.g., heparan sulfate proteoglycans). These events regulate metabolic processing of APP (preferentially through the nonamyloidogenic pathway) and trigger signaling cascades that functionally modulate synaptic and neuritic plasticity. Binding of amyloid β (Aβ) fibrils to APP abrogates the interaction of APP with physiological ligands and promotes aberrant APP multimerization. These events shift the metabolic processing of APP to the amyloidogenic pathway, spreading Aβ deposition, and trigger dysfunctional signaling cascades leading to synaptic and neuritic degeneration.
